RHEA:19085: dTDP-4-amino-4,6-dideoxy-D-glucose transaminase

Enzyme classification: EC 2.6.1.33, dTDP-4-amino-4,6-dideoxy-D-glucose transaminase
Equation: dTDP-4-amino-4,6-dideoxy-D-glucose + 2-oxoglutarate = dTDP-4-dehydro-6-deoxy-alpha-D-glucose + L-glutamate
Left side:
- dTDP-4-amino-4,6-dideoxy-D-glucose [dTDP-4-amino-4,6-dideoxy-D-glucose(1−)]: CHEBI:57582; formula C16H26N3O14P2, charge -1; SMILES Cc1cn([C@H]2C[C@H](O)[C@@H](COP(=O)([O-])OP(=O)([O-])OC3O[C@H](C)[C@@H]([NH3+])[C@H](O)[C@H]3O)O2)c(=O)[nH]c1=O
- 2-oxoglutarate [2-oxoglutarate(2−)]: CHEBI:16810; formula C5H4O5, charge -2; SMILES O=C([O-])CCC(=O)C(=O)[O-]
Right side:
- dTDP-4-dehydro-6-deoxy-alpha-D-glucose [dTDP-4-dehydro-6-deoxy-α-D-glucose(2−)]: CHEBI:57649; formula C16H22N2O15P2, charge -2; SMILES Cc1cn([C@H]2C[C@H](O)[C@@H](COP(=O)([O-])OP(=O)([O-])O[C@H]3O[C@H](C)C(=O)[C@H](O)[C@H]3O)O2)c(=O)[nH]c1=O
- L-glutamate [L-glutamate(1−)]: CHEBI:29985; formula C5H8NO4, charge -1; SMILES [NH3+][C@@H](CCC(=O)[O-])C(=O)[O-]
Reaction SMILES (left to right): CC1=CN([C@H]2C[C@H](O)[C@@H](COP(=O)([O-])OP(=O)([O-])OC3O[C@H](C)[C@@H]([NH3+])[C@H](O)[C@H]3O)O2)C(=O)NC1=O.O=C([O-])CCC(=O)C(=O)[O-]>>CC1=CN([C@H]2C[C@H](O)[C@@H](COP(=O)([O-])OP(=O)([O-])O[C@H]3O[C@H](C)C(=O)[C@H](O)[C@H]3O)O2)C(=O)NC1=O.[NH3+][C@@H](CCC(=O)[O-])C(=O)[O-]
Status: approved, chemically balanced.
Gene Ontology function: GO:0019179 dTDP-4-amino-4,6-dideoxy-D-glucose:2-oxoglutarate transaminase activity
Cross-references: MetaCyc 2.6.1.33-RXN; KEGG R02773

Enzymes curated in Swiss-Prot (2 proteins, 2 organisms):
- Escherichia coli: vioA, dTDP-4-amino-4,6-dideoxy-D-glucose transaminase (Q9XCW4; experimental; PMID:17905981)
- Shigella dysenteriae: vioA, dTDP-4-amino-4,6-dideoxy-D-glucose transaminase (Q6U1I3; experimental; PMID:17905981)

Literature: PMID:17905981, PMID:5332731
